References for The Proton-translocating Transhydrogenase (PTH) Family (TC 3.D.2)

Bizouarn, T., J. Meuller, M. Axelsson, and J. Rydström. (2000). The transmembrane domain and the proton channel in proton-pumping transhydrogenases. Biochim. Biophys. Acta 1459: 284-290.
Bizouarn, T., M. Althage, A. Pedersen, A. Tigerstrom, J. Karlsson, C. Johansson, and J. Rydstrom. (2002). The organization of the membrane domain and its interaction with the NADP(H)-binding site in proton-translocating transhydrogenase from E. coli. Biochim. Biophys. Acta 1555: 122-127.
Brondijk, T.H., G.I. van Boxel, O.C. Mather, P.G. Quirk, S.A. White, and J.B. Jackson. (2006). The role of invariant amino acid residues at the hydride transfer site of proton-translocating transhydrogenase. J. Biol. Chem. 281: 13345-13354.
Cotton, N.P., S.A. White, S.J. Peake, S. McSweeney, and J.B. Jackson. (2001). The crystal structure of an asymmetric complex of the two nucleotide binding components of proton-translocating transhydrogenase. Structure 9: 165-176.
Hatefi, Y. and M. Yamaguchi. (1996). Nicotinamide nucleotide transhydrogenase: a model for utilization of substrate binding energy for proton translocation. FASEB J. 10: 444-452.
Huxley, L., P.G. Quirk, N.P. Cotton, S.A. White, and J.B. Jackson. (2011). The specificity of proton-translocating transhydrogenase for nicotinamide nucleotides. Biochim. Biophys. Acta. 1807: 85-94.
Jackson, J.B., S.A. White, P.G. Quirk, and J.D. Venning. (2002). The alternating site, binding change mechanism for proton translocation by transhydrogenase. Biochemistry 41: 4173-4185.
Jackson, J.B., S.J. Peake, and S.A. White. (1999). Structure and mechanism of proton-translocating transhydrogenase. FEBS Lett. 464: 1-8.
Johansson, T., C. Oswald, A. Pedersen, S. Tornroth, M. Okvist, B.G. Karlsson, J. Rydstrom, and U. Krengel. (2005). X-ray structure of domain I of the proton-pumping membrane protein transhydrogenase from Escherichia coli. J. Mol. Biol. 352: 299-312.
Kishi, R., M. Imanishi, M. Kobayashi, S. Takenaka, M.T. Madigan, Z.Y. Wang-Otomo, and Y. Kimura. (2020). Quinone transport in the closed light-harvesting 1 reaction center complex from the thermophilic purple bacterium Thermochromatium tepidum. Biochim. Biophys. Acta. Bioenerg 1862: 148307. [Epub: Ahead of Print]
Leung, J.H., L.A. Schurig-Briccio, M. Yamaguchi, A. Moeller, J.A. Speir, R.B. Gennis, and C.D. Stout. (2015). Structural biology. Division of labor in transhydrogenase by alternating proton translocation and hydride transfer. Science 347: 178-181.
Mather, O.C., A. Singh, G.I. van Boxel, S.A. White, and J.B. Jackson. (2004). Active-site conformational changes associated with hydride transfer in proton-translocating transhydrogenase. Biochemistry 43: 10952-10964.
Meuller, J. and J. Rydström. (1999). The membrane topology of proton-pumping Escherichia coli transhydrogenase determined by cysteine labeling. J. Biol. Chem. 274: 19072-19080.
Obiozo, U.M., T.H. Brondijk, A.J. White, G. van Boxel, T.R. Dafforn, S.A. White, and J.B. Jackson. (2007). Substitution of tyrosine 146 in the dI component of proton-translocating transhydrogenase leads to reversible dissociation of the active dimer into inactive monomers. J. Biol. Chem. 282(50): 36434-36443.
Padayatti, P.S., J.H. Leung, P. Mahinthichaichan, E. Tajkhorshid, A. Ishchenko, V. Cherezov, S.M. Soltis, J.B. Jackson, C.D. Stout, R.B. Gennis, and Q. Zhang. (2017). Critical Role of Water Molecules in Proton Translocation by the Membrane-Bound Transhydrogenase. Structure. [Epub: Ahead of Print]
Pedersen, A., G.B. Karlsson, and J. Rydström. (2008). Proton-translocating transhydrogenase: an update of unsolved and controversial issues. J. Bioenerg. Biomembr. 40: 463-473.
Pinheiro, T.J., J.D. Venning, and J.B. Jackson. (2001). Fast hydride transfer in proton-translocating transhydrogenase revealed in a rapid mixing continuous flow device. J. Biol. Chem. 276: 44757-44761.
Prasad, G.S., M. Wahlberg, V. Sridhar, V. Sundaresan, M. Yamaguchi, Y. Hatefi, and C.D. Stout. (2002). Crystal structures of transhydrogenase domain I with and without bound NADH. Biochemistry 41: 12745-12754.
Prasad, G.S., V. Sridhar, M. Yamaguchi, Y. Hatefi, and C.D. Stout. (1999). Crystal structure of transhydrogenase domain III at 1.2 Å resolution. Nat. Struct. Biol. 6: 1126-1131.
Sedelnikova, S.E., J. Burke, P.A. Buckley, D.W. Rice, J.B. Jackson, N.P. Cotton, R.L. Grimley, and P.J. Baker. (2000). Crystallization of the dI component of transhydrogenase, a proton-translocating membrane protein. Acta Crystallogr. D Biol. Crystallogr. 56: 1170-1172.
Studley, W.K., M. Yamaguchi, Y. Hatefi, and M.H. Saier, Jr. (1999). Phylogenetic analyses of proton-translocating transhydrogenases. Microbial Comp. Genom. 4: 173-186.
Sundaresan, V., J. Chartron, M. Yamaguchi, and C.D. Stout. (2005). Conformational diversity in NAD(H) and interacting transhydrogenase nicotinamide nucleotide binding domains. J. Mol. Biol. 346: 617-629.
Sundaresan, V., M. Yamaguchi, J. Chartron, and C.D. Stout. (2003). Conformational change in the NADP(H) binding domain of transhydrogenase defines four states. Biochemistry 42: 12143-12153.
van Boxel, G.I., P.G. Quirk, N.P. Cotton, S.A. White, and J.B. Jackson. (2003). Glutamine 132 in the NAD(H)-binding component of proton-translocating transhydrogenase tethers the nucleotides before hydride transfer. Biochemistry 42: 1217-1226.
Weston, C.J., J.D. Venning, and J.B. Jackson. (2002). The membrane-peripheral subunits of transhydrogenase from Entamoeba histolytica are functional only when dimerized. J. Biol. Chem. 277: 26163-26170.
White, S.A., S.J. Peake, S. McSweeney, G. Leonard, N.P. Cotton, and J.B. Jackson. (2000). The high-resolution structure of the NADP(H)-binding component (dIII) of proton-translocating transhydrogenase from human heart mitochondria. Structure 8: 1-12.
Yamaguchi, M. and Y. Hatefi. (1994). Energy-transducing nicotinamide nucleotide transhydrogenase: nucleotide sequences of the genes and predicted amino acid sequences of the subunits of the enzyme from Rhodospirillum rubrum. J. Bioeng. Biomembr. 26: 435-445.
Zhang, Q., P.S. Padayatti, and J.H. Leung. (2017). Proton-Translocating Nicotinamide Nucleotide Transhydrogenase: A Structural Perspective. Front Physiol 8: 1089.